# Piroheptine
KEGG drug group DG01272

Class:
Neuropsychiatric agent
DG01491  Muscarinic cholinergic receptor antagonist
DG01745  Anticholinergic antiparkinson agent
DG01745  Anticholinergic antiparkinson agent
DG01967  Antiparkinson agent
DG01745  Anticholinergic antiparkinson agent

Members:
D08395  Piroheptine (INN)
D01231  Piroheptine hydrochloride (JAN)  <JP>
